SET (Homo sapiens): relations recorded in Comparative Toxicogenomics Database
This database curates links between chemicals and genes. Its gene-to-gene pairs are inferred by rule, often only because both genes are linked to the same chemical, so the cited papers may not show a direct effect.

SET changes the state of MAPK14 [PMID 36534342]; PML; PTK2 [PMID 22245669]; RARA.
SET has its expression controlled by INS [PMID 28628672]; NAT10 [PMID 35877022].
SET has its state changed by OGA.
SET is affected by 17beta-estradiol [PMID 21453500, 36534342]; 3,3',5,5'-tetrabromobisphenol A [PMID 31675489]; 3-isobutyl-1-methyl-7H-xanthine [PMID 28628672]; 4,4'-sulfonyldiphenol [PMID 28628672, 34186270]; 5-aza-2'-deoxycytidine [PMID 19294695]; Arsenic [PMID 19818359]; Arsenic Trioxide [PMID 20458559]; Bisphenol B [PMID 34186270]; CD437 [PMID 12958071]; Cuprizon [PMID 34122009]; FR900359 [PMID 37730182]; N-benzyloxycarbonyl-L-leucyl-L-leucyl-L-leucinal [PMID 21692457]; Selenium [PMID 19244175]; Vitamin E [PMID 19244175]; afatinib [PMID 36534342]; all-trans-retinoic acid [PMID 33167477]; alpha phellandrene [PMID 25075043]; aristolochic acid A [PMID 33212167]; arsenite(3-) [PMID 36534342]; benzene [PMID 16188086]; benzo[a]pyrene diol epoxide I [PMID 19150397]; bis(2-ethylhexyl) phthalate [PMID 31163220]; bisphenol A [PMID 22938446, 25181051, 28628672, 30903817, 31675489, 34186270]; bisphenol F [PMID 28628672, 34186270]; cadmium dichloride [PMID 26472689].
SET is affected by calcitriol [PMID 12798352]; chloropicrin [PMID 26352163]; cisplatin [PMID 21924258]; clozapine [PMID 34122009]; cobalt dichloride [PMID 19320972]; coumarin [PMID 35688186]; cyclosporin A [PMID 25562108]; dexamethasone [PMID 28628672]; diethylstilbestrol [PMID 36621641]; doxorubicin [PMID 29385562]; enzyme inhibitor [PMID 23301498]; formaldehyde [PMID 36534342]; indometacin [PMID 28628672]; ivermectin [PMID 32959892]; lead(0) [PMID 19921347]; leptomycin B [PMID 36534342]; lipopolysaccharide [PMID 35953652]; paraoxon [PMID 24413757]; perfluorooctanoic acid [PMID 26879310]; progesterone [PMID 21453500]; propofol [PMID 35953652]; ribonucleotide; sevoflurane [PMID 35953652]; silicon dioxide [PMID 25895662]; staurosporine [PMID 36534342].
SET is affected by thapsigargin [PMID 21692457]; titanium dioxide [PMID 21439344]; trichloroethene [PMID 19448997, 22245669]; trichostatin A [PMID 19294695]; valproic acid [PMID 23179753, 25979313]; vorinostat [PMID 20543569].
SET is in a complex with ELAVL1; G3BP1; MAPK14; XPO1.